Curated chemical-gene interactions, Comparative Toxicogenomics Database
Organism: Musca domestica

The compound results in decreased activity of protein:
- ACHE (PMID 27988393)

Interactions in context:
- Carbaryl inhibits the reaction [the compound results in decreased activity of ACHE protein] (PMID 27988393)
- the compound inhibits the reaction [Carbaryl results in decreased activity of ACHE protein] (PMID 27988393)
- cypermethrin promotes the reaction [the compound results in decreased activity of ACHE protein] (PMID 27988393)
- decamethrin promotes the reaction [the compound results in decreased activity of ACHE protein] (PMID 27988393)

Compound: Chlorpyrifos (MeSH D004390)
